MNXR171983: reaction in the MetaNetX namespace

Reaction: (2E,6E,10E)-geranylgeraniol + UTP = UDP + H(+) + (2E,6E,10E)-geranylgeranyl phosphate
Mass and charge balanced.
Compounds:
- (2E,6E,10E)-geranylgeraniol (MNXM1101171; chebi:46762), C20H34O, charge 0, SMILES CC(C)=CCC/C(C)=C/CC/C(C)=C/CC/C(C)=C/CO
- UTP (MNXM1101474; chebi:46398), C9H11N2O15P3, charge -4, SMILES O=C1C=CN([C@@H]2O[C@H](COP(=O)([O-])OP(=O)([O-])OP(=O)([O-])[O-])[C@@H](O)[C@H]2O)C(=O)N1
- UDP (MNXM1102128; chebi:58223), C9H11N2O12P2, charge -3, SMILES O=C1C=CN([C@@H]2O[C@H](COP(=O)([O-])OP(=O)([O-])[O-])[C@@H](O)[C@H]2O)C(=O)N1
- H(+) (MNXM1; mnx:PROTON), H, charge 1, SMILES [H+]
- (2E,6E,10E)-geranylgeranyl phosphate (MNXM8272; chebi:144936), C20H33O4P, charge -2, SMILES CC(C)=CCC/C(C)=C/CC/C(C)=C/CC/C(C)=C/COP(=O)([O-])[O-]

The same reaction in each source database:
- Rhea 63464: (2E,6E,10E)-geranylgeraniol + UTP = (2E,6E,10E)-geranylgeranyl phosphate + UDP + H(+)
